MNXR198148: R07677

Reaction: 3-dehydro-L-gulonate 6-phosphate (MNXM1170) + H(+) (MNXM1) = L-Ascorbate 6-phosphate (MNXM1371476) + H2O (WATER)
Mass and charge balanced.
Compounds:
- 3-dehydro-L-gulonate 6-phosphate (MNXM1170; chebi:58774), C6H8O10P, charge -3, SMILES O=C([O-])[C@@H](O)C(=O)[C@H](O)[C@@H](O)COP(=O)([O-])[O-]
- H(+) (MNXM1; mnx:PROTON), H, charge 1, SMILES [H+]
- L-Ascorbate 6-phosphate (MNXM1371476; seedM:cpd14905), C6H7O9P, charge -2, SMILES O=C1OC([C@@H](O)COP(=O)([O-])[O-])C(=O)C1O
- H2O (WATER; mnx:WATER), H2O, charge 0, SMILES [H]O[H]
EC numbers: 3.1.1.-

The same reaction in each source database:
- ModelSEED rxn07492 (R07677; L-ascorbate 6-phosphate lactonase): H2O + L-Ascorbate 6-phosphate = 3-keto-L-gulonate-6-phosphate
